Reactions with no subsystem in Saccharomyces cerevisiae (part 2 of 6)
Subsystem of Heavner2012 - Metabolic Network of S.cerevisiae (BioModels MODEL1209060000), a genome-scale metabolic model of Saccharomyces cerevisiae. It holds 1041 reactions and 693 genes.

183. C-22 sterol desaturase (NAD)
   ergosta-5,7,24(28)-trien-3beta-ol + H+ + NADH + oxygen <-> ergosta-5,7,22,24(28)-tetraen-3beta-ol + 2 H2O + NAD  (cytoplasm)
   Genes: (CBR1 and ERG5 and CYB5) or (MCR1 and ERG5 and CYB5)

184. C-3 sterol dehydrogenase
   NADP(+) + zymosterol intermediate 1c <-> CO2 + H+ + NADPH + zymosterol intermediate 2  (cytoplasm)
   Genes: ERG26

185. C-3 sterol keto reductase (zymosterol)
   H+ + NADPH + zymosterol intermediate 2 <-> NADP(+) + zymosterol  (cytoplasm)
   Genes: ERG27

186. C-4 methyl sterol oxidase
   H+ + NADPH + oxygen + zymosterol intermediate 1a <-> 2 H2O + NADP(+) + zymosterol intermediate 1b  (cytoplasm)
   Genes: ERG25

187. C-4 methyl sterol oxidase
   H+ + NADPH + oxygen + zymosterol intermediate 1b <-> H2O + NADP(+) + zymosterol intermediate 1c  (cytoplasm)
   Genes: ERG25

188. C-5 sterol desaturase
   episterol + H+ + NADPH + oxygen <-> ergosta-5,7,24(28)-trien-3beta-ol + 2 H2O + NADP(+)  (cytoplasm)
   Genes: ERG3

189. cytochrome P450 lanosterol 14-alpha-demethylase (NADP)
   2 H+ + lanosterol + 3 NADPH + 3 oxygen <-> 4,4-dimethyl-5alpha-cholesta-8,14,24-trien-3beta-ol + formate + 4 H2O + 3 NADP(+)  (cytoplasm)
   Genes: ERG11 and NCP1

190. cytochrome P450 lanosterol 14-alpha-demethylase (NAD)
   2 H+ + lanosterol + 3 NADH + 3 oxygen <-> 4,4-dimethyl-5alpha-cholesta-8,14,24-trien-3beta-ol + formate + 4 H2O + 3 NAD  (cytoplasm)
   Genes: (ERG11 and CBR1 and CYB5) or (ERG11 and MCR1 and CYB5)

191. formate dehydrogenase
   formate + NAD <-> CO2 + NADH  (cytoplasm)
   Genes: FDH1

192. formate-tetrahydrofolate ligase
   ATP + formate + THF <-> 10-formyl-THF + ADP + phosphate  (cytoplasm)
   Genes: ADE3

193. glycinamide ribotide transformylase
   10-formyl-THF + 5-phospho-ribosyl-glycineamide <-> 5'-phosphoribosyl-N-formylglycineamide + H+ + THF  (cytoplasm)
   Genes: ADE8

194. glycinamide ribonucleotide transformylase
   5-phospho-ribosyl-glycineamide + ATP + formate <-> 5'-phosphoribosyl-N-formylglycineamide + ADP + phosphate  (cytoplasm)
   Genes: ADE2

195. dihydrofolate reductase
   dihydrofolic acid + H+ + NADPH <-> NADP(+) + THF  (cytoplasm)
   Genes: DFR1

196. D-arabinose 1-dehydrogenase (NADP)
   D-arabinose + NADP(+) <-> D-arabinono-1,4-lactone + H+ + NADPH  (cytoplasm)
   Genes: ARA1

197. D-arabinono-1,4-lactone oxidase
   D-arabinono-1,4-lactone + oxygen <-> dehydro-D-arabinono-1,4-lactone + hydrogen peroxide  (cytoplasm)
   Genes: ALO1

198. D-arabinose 1-dehydrogenase (NAD)
   D-arabinose + NAD <-> D-arabinono-1,4-lactone + H+ + NADH  (cytoplasm)
   Genes: ARA2

199. D-sorbitol reductase
   D-glucose + H+ + NADPH <-> D-glucitol + NADP(+)  (cytoplasm)
   Genes: GRE3

200. D-sorbitol dehydrogenase (D-fructose producing)
   D-glucitol + NAD <-> D-fructose + H+ + NADH  (cytoplasm)
   Genes: SOR1

201. hexokinase (D-fructose:ATP)
   ATP + D-fructose <-> ADP + D-fructose 6-phosphate + H+  (cytoplasm)
   Genes: HXK1 or HXK2

202. 6-phosphofructo-2-kinase
   ATP + D-fructose 6-phosphate <-> ADP + beta-D-fructose 2,6-bisphosphate + H+  (cytoplasm)
   Genes: PFK26 or PFK27

203. fructose-2,6-bisphosphate 2-phosphatase
   beta-D-fructose 2,6-bisphosphate + H2O <-> D-fructose 6-phosphate + phosphate  (cytoplasm)
   Genes: FBP26

204. fructose-bisphosphatase
   D-fructose 1,6-bisphosphate + H2O <-> D-fructose 6-phosphate + phosphate  (cytoplasm)
   Genes: FBP1

205. glucosamine-6-phosphate deaminase
   alpha-D-glucosamine 6-phosphate + H2O <-> ammonium + D-fructose 6-phosphate  (cytoplasm)
   Evidence: PMID 369615

206. glucose-6-phosphate isomerase
   D-glucose 6-phosphate <-> D-fructose 6-phosphate  (cytoplasm)
   Genes: PGI1

207. glutamine-fructose-6-phosphate transaminase
   D-fructose 6-phosphate + L-glutamine <-> alpha-D-glucosamine 6-phosphate + L-glutamate  (cytoplasm)
   Genes: GFA1

208. N-acetylglucosamine-6-phosphate synthase
   acetyl-CoA + alpha-D-glucosamine 6-phosphate <-> CoA + H+ + N-acetyl-D-glucosamine 6-phosphate  (cytoplasm)
   Genes: GNA1

209. phosphoacetylglucosamine mutase
   N-acetyl-D-glucosamine 6-phosphate <-> N-acetyl-alpha-D-glucosamine 1-phosphate  (cytoplasm)
   Genes: PCM1

210. UDP-N-acetylglucosamine diphosphorylase
   H+ + N-acetyl-alpha-D-glucosamine 1-phosphate + UTP <-> diphosphate + UDP-N-acetyl-alpha-D-glucosamine  (cytoplasm)
   Genes: QRI1

211. chitin synthase
   UDP-N-acetyl-alpha-D-glucosamine <-> chitin + H+ + UDP  (cytoplasm)
   Genes: CHS3 or CHS2 or CHS1

212. phosphoglucosamine mutase
   alpha-D-glucosamine 1-phosphate <-> alpha-D-glucosamine 6-phosphate  (cytoplasm)
   Genes: PCM1

213. dihydrofolate synthase
   7,8-dihydropteroate + ATP + L-glutamate <-> ADP + dihydrofolic acid + H+ + phosphate  (cytoplasm)
   Genes: FOL3

214. thymidylate synthase
   5,10-methylenetetrahydrofolate(2-) + dUMP <-> dihydrofolic acid + dTMP  (cytoplasm)
   Genes: CDC21

215. dTMP kinase
   ATP + dTMP <-> ADP + dTDP  (cytoplasm)
   Genes: CDC8

216. nucleoside diphosphatase
   dTDP + H2O <-> dTMP + H+ + phosphate  (cytoplasm)
   Genes: YND1

217. nucleoside diphosphate kinase
   ATP + dTDP <-> ADP + dTTP  (cytoplasm)
   Genes: YNK1

218. nucleoside triphosphatase
   dTTP + H2O <-> dTDP + H+ + phosphate  (cytoplasm)
   Genes: YND1

219. ribonucleotide reductase
   TDP + TRX1 <-> dTDP + H2O + YLR043C disulphide  (cytoplasm)
   Genes: RNR1 or RNR2 or RNR3 or RNR4 or (RNR1 and RNR2) or (RNR1 and RNR4) or (RNR1 and RNR2) or (RNR4 and RNR3)

220. hydrogen peroxide reductase (thioredoxin)
   hydrogen peroxide + TRX1 <-> 2 H2O + YLR043C disulphide  (cytoplasm)
   Genes: (TSA2 and TRX2) or (TSA2 and TRX1)

221. phosphoadenylyl-sulfate reductase (thioredoxin)
   3'-phospho-5'-adenylyl sulfate + TRX1 <-> adenosine 3',5'-bismonophosphate + 2 H+ + sulphite + YLR043C disulphide  (cytoplasm)
   Genes: (TRX2 and MET16) or (TRX1 and MET16)

222. 3',5'-bisphosphate nucleotidase
   adenosine 3',5'-bismonophosphate + H2O <-> AMP + phosphate  (cytoplasm)
   Genes: MET22

223. sulfite reductase (NADPH2)
   3 H2O + hydrogen sulfide + 3 NADP(+) <-> 5 H+ + 3 NADPH + sulphite  (cytoplasm)
   Genes: MET10 or MET5

224. taurine dioxygenase
   2-oxoglutarate + oxygen + taurine <-> aminoacetaldehyde + CO2 + H+ + succinate + sulphite  (cytoplasm)
   Genes: JLP1

225. isocitrate lyase
   isocitrate(3-) <-> glyoxylate + succinate  (cytoplasm)
   Genes: ICL1

226. malate synthase
   acetyl-CoA + glyoxylate + H2O <-> (S)-malate + CoA + H+  (cytoplasm)
   Genes: DAL7 or MLS1

227. ureidoglycolate hydrolase
   2 H+ + H2O + ureidoglycolic acid <-> 2 ammonium + CO2 + glyoxylate  (cytoplasm)
   Genes: DAL3

228. soluble fumarate reductase
   FADH2 + fumarate <-> FAD + succinate  (cytoplasm)
   Genes: FRD1

229. succinate-semialdehyde dehydrogenase (NADP)
   H2O + NADP(+) + succinic semialdehyde <-> 2 H+ + NADPH + succinate  (cytoplasm)
   Genes: UGA2

230. ribonucleoside-triphosphate reductase (ATP)
   ATP + TRX1 <-> dATP + H2O + YLR043C disulphide  (cytoplasm)
   Genes: TRX2

231. guanylate kinase (GMP:dATP)
   dATP + GMP <-> dADP + GDP  (cytoplasm)
   Genes: GUK1

232. nucleoside diphosphate kinase
   ATP + dADP <-> ADP + dATP  (cytoplasm)
   Genes: YNK1

233. ribonucleotide reductase
   ADP + TRX1 <-> dADP + H2O + YLR043C disulphide  (cytoplasm)
   Genes: RNR1 or RNR2 or RNR3 or RNR4 or (RNR1 and RNR2) or (RNR1 and RNR4) or (RNR1 and RNR2) or (RNR4 and RNR3)

234. ribonucleoside-triphosphate reductase (CTP)
   CTP + TRX1 <-> dCTP + H2O + YLR043C disulphide  (cytoplasm)
   Genes: TRX2

235. dCTP deaminase
   dCTP + H+ + H2O <-> ammonium + dUTP  (cytoplasm)
   Genes: DCD1

236. dUTP diphosphatase
   dUTP + H2O <-> diphosphate + dUMP + H+  (cytoplasm)
   Genes: DUT1

237. dCMP deaminase
   dCMP + H+ + H2O <-> ammonium + dUMP  (cytoplasm)
   Genes: DCD1

238. uridylate kinase (dUMP)
   ATP + dUMP <-> ADP + dUDP  (cytoplasm)
   Genes: URA6

239. nucleoside diphosphate kinase
   ATP + dUDP <-> ADP + dUTP  (cytoplasm)
   Genes: YNK1

240. ribonucleoside-triphosphate reductase (UTP)
   UTP + TRX1 <-> dUTP + H2O + YLR043C disulphide  (cytoplasm)
   Genes: TRX2

241. ribonucleoside-triphosphate reductase (GTP)
   GTP + TRX1 <-> dGTP + H2O + YLR043C disulphide  (cytoplasm)
   Genes: TRX2

242. nucleoside diphosphate kinase
   ATP + dGDP <-> ADP + dGTP  (cytoplasm)
   Genes: YNK1

243. ribonucleotide reductase
   CDP + TRX1 <-> dCDP + H2O + YLR043C disulphide  (cytoplasm)
   Genes: RNR1 or RNR2 or RNR3 or RNR4 or (RNR1 and RNR2) or (RNR1 and RNR4) or (RNR1 and RNR2) or (RNR4 and RNR3)

244. nucleoside diphosphate kinase
   ATP + dCDP <-> ADP + dCTP  (cytoplasm)
   Genes: YNK1

245. ribonucleotide reductase
   GDP + TRX1 <-> dGDP + H2O + YLR043C disulphide  (cytoplasm)
   Genes: RNR1 or RNR2 or RNR3 or RNR4 or (RNR1 and RNR2) or (RNR1 and RNR4) or (RNR1 and RNR2) or (RNR4 and RNR3)

246. deoxyguanylate kinase (dGMP:ATP)
   ATP + dGMP <-> ADP + dGDP  (cytoplasm)
   Genes: GUK1

247. thioredoxin reductase (NADPH)
   H+ + NADPH + YLR043C disulphide <-> NADP(+) + TRX1  (cytoplasm)
   Genes: TRR1 or (TRR1 and TRX2) or (TRR1 and TRX1)

248. fatty acid synthase (n-C14:1)
   4 H+ + laurate + malonyl-CoA + 3 NADPH + oxygen <-> CO2 + CoA + 3 H2O + myristoleate + 3 NADP(+)  (cytoplasm)
   Genes: ELO1

249. fatty-acid--CoA ligase (tetradecenoate)
   ATP + CoA + myristoleate <-> AMP + diphosphate + tetradecenoyl-CoA  (cytoplasm)
   Genes: FAA3 or FAA4 or FAA1

250. fatty-acyl-ACP hydrolase
   (Z)-tetradec-7-enoyl-ACP + H2O <-> H+ + myristoleate + acyl-carrier protein  (cytoplasm)
   Genes: FAS1 and FAS2

251. fatty-acyl-ACP hydrolase
   H2O + lauroyl-ACP <-> H+ + laurate + acyl-carrier protein  (cytoplasm)
   Genes: FAS1 and FAS2

252. fatty-acyl-ACP hydrolase
   H2O + myristoyl-ACP <-> H+ + myristate + acyl-carrier protein  (cytoplasm)
   Genes: FAS1 and FAS2

253. fatty acid synthase (n-C16:1)
   4 H+ + malonyl-CoA + myristate + 3 NADPH + oxygen <-> CO2 + CoA + 3 H2O + 3 NADP(+) + palmitoleate  (cytoplasm)
   Genes: ELO1

254. fatty acid synthase (n-C18:0)
   3 H+ + malonyl-CoA + 2 NADPH + palmitate <-> CO2 + CoA + H2O + 2 NADP(+) + stearate  (cytoplasm)
   Genes: ACB1 and FAS1 and ACC1 and FAS2

255. fatty acid synthase (n-C18:1)
   4 H+ + malonyl-CoA + 3 NADPH + oxygen + palmitate <-> CO2 + CoA + 3 H2O + 3 NADP(+) + oleate  (cytoplasm)
   Genes: ELO1

256. fatty acid synthase (n-C24:0), lumped reaction
   9 H+ + 3 malonyl-CoA + 6 NADPH + stearate <-> 3 CO2 + 3 CoA + 3 H2O + lignoceric acid + 6 NADP(+)  (cytoplasm)
   Genes: ELO2 and TSC13 and ELO3

257. fatty acid synthase (n-C26:0)
   3 H+ + lignoceric acid + malonyl-CoA + 2 NADPH <-> CO2 + cerotate + CoA + H2O + 2 NADP(+)  (cytoplasm)
   Genes: ELO2 and TSC13 and ELO3

258. fatty acid synthase (n-C8:0), lumped reaction
   acetyl-CoA + 8 H+ + 3 malonyl-CoA + 6 NADPH <-> 3 CO2 + 4 CoA + 2 H2O + 6 NADP(+) + octanoate  (cytoplasm)
   Genes: ACB1 and FAS1 and ACC1 and FAS2

259. fatty acyl-CoA synthase (n-C10:0CoA)
   3 H+ + malonyl-CoA + 2 NADPH + octanoyl-CoA <-> CO2 + CoA + decanoyl-CoA + H2O + 2 NADP(+)  (cytoplasm)
   Genes: ACB1 and FAS1 and ACC1 and FAS2

260. fatty-acyl-CoA synthase (n-C12:0CoA)
   decanoyl-CoA + 3 H+ + malonyl-CoA + 2 NADPH <-> CO2 + CoA + H2O + lauroyl-CoA + 2 NADP(+)  (cytoplasm)
   Genes: ACB1 and FAS1 and ACC1 and FAS2

261. fatty-acyl-CoA synthase (n-C14:0CoA)
   3 H+ + lauroyl-CoA + malonyl-CoA + 2 NADPH <-> CO2 + CoA + H2O + myristoyl-CoA + 2 NADP(+)  (cytoplasm)
   Genes: ACB1 and FAS1 and ACC1 and FAS2

262. fatty-acid--CoA ligase (tetradecanoate)
   ATP + CoA + myristate <-> AMP + diphosphate + myristoyl-CoA  (cytoplasm)
   Genes: FAA3 or FAA4 or FAA1

263. fatty-acyl-CoA synthase (n-C16:0CoA)
   3 H+ + malonyl-CoA + myristoyl-CoA + 2 NADPH <-> CO2 + CoA + H2O + 2 NADP(+) + palmitoyl-CoA  (cytoplasm)
   Genes: ACB1 and FAS1 and ACC1 and FAS2

264. fatty acyl-CoA synthase (n-C8:0CoA), lumped reaction
   acetyl-CoA + 9 H+ + 3 malonyl-CoA + 6 NADPH <-> 3 CO2 + 3 CoA + 3 H2O + 6 NADP(+) + octanoyl-CoA  (cytoplasm)
   Genes: ACB1 and FAS1 and ACC1 and FAS2

265. fatty-acyl-CoA synthase (n-C18:0CoA)
   3 H+ + malonyl-CoA + 2 NADPH + palmitoyl-CoA <-> CO2 + CoA + H2O + 2 NADP(+) + stearoyl-CoA  (cytoplasm)
   Genes: ACB1 and FAS1 and ACC1 and FAS2

266. glucose 6-phosphate dehydrogenase
   D-glucose 6-phosphate + NADP(+) <-> 6-O-phosphono-D-glucono-1,5-lactone + H+ + NADPH  (cytoplasm)
   Genes: ZWF1

267. 6-phosphogluconolactonase
   6-O-phosphono-D-glucono-1,5-lactone + H2O <-> 6-phospho-D-gluconate + H+  (cytoplasm)
   Genes: SOL4 or SOL3

268. phosphogluconate dehydrogenase
   6-phospho-D-gluconate + NADP(+) <-> CO2 + D-ribulose 5-phosphate + NADPH  (cytoplasm)
   Genes: GND2 or GND1

269. ribose-5-phosphate isomerase
   D-ribulose 5-phosphate <-> ribose-5-phosphate  (cytoplasm)
   Genes: RKI1

270. ribokinase
   ATP + D-ribose <-> ADP + H+ + ribose-5-phosphate  (cytoplasm)
   Genes: RBK1

271. transketolase 1
   D-xylulose 5-phosphate + ribose-5-phosphate <-> glyceraldehyde 3-phosphate + sedoheptulose 7-phosphate  (cytoplasm)
   Genes: TKL2 or TKL1

272. glyceraldehyde-3-phosphate dehydrogenase
   glyceraldehyde 3-phosphate + NAD + phosphate <-> 1,3-bisphospho-D-glycerate + H+ + NADH  (cytoplasm)
   Genes: TDH3 or TDH1 or TDH2

273. diphosphoglyceromutase
   1,3-bisphospho-D-glycerate <-> 2,3-bisphospho-D-glyceric acid + H+  (cytoplasm)
   Genes: GPM1

274. phosphoglycerate kinase
   1,3-bisphospho-D-glycerate + ADP <-> 3-phosphoglycerate + ATP  (cytoplasm)
   Genes: PGK1

275. phosphoglycerate dehydrogenase
   3-phosphoglycerate + NAD <-> 3-phospho-hydroxypyruvate + H+ + NADH  (cytoplasm)
   Genes: SER3 or SER33

276. phosphoserine transaminase
   3-phospho-hydroxypyruvate + L-glutamate <-> 2-oxoglutarate + 3-phospho-serine  (cytoplasm)
   Genes: SER1

277. glutamate dehydrogenase (NAD)
   H2O + L-glutamate + NAD <-> 2-oxoglutarate + ammonium + H+ + NADH  (cytoplasm)
   Genes: GDH2

278. glutamate dehydrogenase (NADP)
   2-oxoglutarate + ammonium + H+ + NADPH <-> H2O + L-glutamate + NADP(+)  (cytoplasm)
   Genes: GDH3 or GDH1

279. glutamate 5-kinase
   ATP + L-glutamate <-> ADP + L-gamma-glutamyl phosphate  (cytoplasm)
   Genes: PRO1

280. glutamate-5-semialdehyde dehydrogenase
   H+ + L-gamma-glutamyl phosphate + NADPH <-> L-glutamic 5-semialdehyde + NADP(+) + phosphate  (cytoplasm)
   Genes: PRO2

281. glutamate-5-semialdehyde dehydrogenase
   H+ + L-gamma-glutamyl phosphate + NADH <-> L-glutamic 5-semialdehyde + NAD + phosphate  (cytoplasm)
   Genes: PRO2

282. ornithine transaminase
   2-oxoglutarate + ornithine <-> L-glutamate + L-glutamic 5-semialdehyde  (cytoplasm)
   Genes: CAR2

283. glutamate decarboxylase
   H+ + L-glutamate <-> CO2 + gamma-aminobutyrate  (cytoplasm)
   Genes: GAD1

284. glutamate synthase (NADH2)
   2-oxoglutarate + H+ + L-glutamine + NADH <-> 2 L-glutamate + NAD  (cytoplasm)
   Genes: GLT1

285. glutaminase
   H2O + L-glutamine <-> ammonium + L-glutamate  (cytoplasm)
   Evidence: PMID 3309138

286. glutamine synthetase
   ammonium + ATP + L-glutamate <-> ADP + H+ + L-glutamine + phosphate  (cytoplasm)
   Genes: GLN1

287. glutaminyl-tRNA synthetase
   ATP + L-glutamine + tRNA(Gln), cytoplasmic <-> AMP + diphosphate + Gln-tRNA(Gln)  (cytoplasm)
   Genes: GLN4

288. GMP synthase
   ATP + H2O + L-glutamine + xanthosine-5-phosphate <-> AMP + diphosphate + GMP + 2 H+ + L-glutamate  (cytoplasm)
   Genes: GUA1

289. 3',5'-cyclic-nucleotide phosphodiesterase
   3',5'-cyclic GMP + H2O <-> GMP + H+  (cytoplasm)
   Genes: PDE2

290. guanine phosphoribosyltransferase
   guanine + PRPP <-> diphosphate + GMP  (cytoplasm)
   Genes: HPT1

291. guanylate kinase
   ATP + GMP <-> ADP + GDP  (cytoplasm)
   Genes: GUK1

292. nucleoside diphosphatase
   GDP + H2O <-> GMP + H+ + phosphate  (cytoplasm)
   Genes: YND1

293. glutamyl-tRNA synthetase
   ATP + L-glutamate + tRNA(Glu), cytoplasmic <-> AMP + diphosphate + Glu-tRNA(Glu)  (cytoplasm)
   Genes: GUS1

294. histidinol-phosphate transaminase
   3-(imidazol-4-yl)-2-oxopropyl dihydrogen phosphate + L-glutamate <-> 2-oxoglutarate + L-histidinol phosphate  (cytoplasm)
   Genes: HIS5

295. isocitrate dehydrogenase (NADP)
   isocitrate(3-) + NADP(+) <-> 2-oxoglutarate + CO2 + NADPH  (cytoplasm)
   Genes: IDP2

296. isoleucine transaminase
   2-oxoglutarate + L-isoleucine <-> (S)-3-methyl-2-oxopentanoate + L-glutamate  (cytoplasm)
   Genes: BAT2

297. 3-methyl-2-oxopentanoate decarboxylase
   (S)-3-methyl-2-oxopentanoate + H+ <-> 2-methylbutanal + CO2  (cytoplasm)
   Genes: THI3 or ARO10 or PDC6 or PDC1 or PDC5

298. L-erythro-4-hydroxyglutamate:2-oxoglutarate aminotransferase
   2-oxoglutarate + erythro-4-hydroxy-L-glutamic acid <-> 4-hydroxy-2-oxoglutarate(2-) + L-glutamate  (cytoplasm)
   Genes: AAT2

299. leucine transaminase
   2-oxoglutarate + L-leucine <-> 4-methyl-2-oxopentanoate + L-glutamate  (cytoplasm)
   Genes: BAT2

300. 2-oxo-4-methyl-3-carboxypentanoate decarboxylation
   (2S)-2-isopropyl-3-oxosuccinate(2-) + H+ <-> 4-methyl-2-oxopentanoate + CO2  (cytoplasm)
   Genes: BAT2

301. 4-methyl-2-oxopentanoate decarboxylase
   4-methyl-2-oxopentanoate + H+ <-> 3-methylbutanal + CO2  (cytoplasm)
   Genes: THI3 or ARO10

302. aldehyde dehydrogenase (isoamyl alcohol, NAD)
   3-methylbutanal + H+ + NADH <-> isoamylol + NAD  (cytoplasm)
   Genes: ADH5 or SFA1 or ADH4 or ADH2 or ADH1

303. phosphoribosylpyrophosphate amidotransferase
   H2O + L-glutamine + PRPP <-> 5-phosphoribosylamine + diphosphate + L-glutamate  (cytoplasm)
   Genes: ADE4

304. phosphoribosylglycinamidine synthetase
   5-phosphoribosylamine + ATP + L-glycine <-> 5-phospho-ribosyl-glycineamide + ADP + H+ + phosphate  (cytoplasm)
   Genes: ADE57

305. saccharopine dehydrogenase (NADP, L-glutamate forming)
   H+ + L-allysine + L-glutamate + NADPH <-> H2O + L-saccharopine + NADP(+)  (cytoplasm)
   Genes: LYS9

306. saccharopine dehydrogenase (NAD, L-lysine forming)
   H2O + L-saccharopine + NAD <-> 2-oxoglutarate + H+ + L-lysine + NADH  (cytoplasm)
   Genes: LYS1

307. tryptophan transaminase
   2-oxoglutarate + L-tryptophan <-> indole-3-pyruvate + L-glutamate  (cytoplasm)
   Genes: ARO8 or ARO9

308. indole-3-pyruvate decarboxylase
   H+ + indole-3-pyruvate <-> CO2 + indol-3-ylacetaldehyde  (cytoplasm)
   Genes: ARO10 or PDC6 or PDC1 or PDC5

309. aldehyde dehydrogenase (tryptophol, NAD)
   H+ + indol-3-ylacetaldehyde + NADH <-> NAD + tryptophol  (cytoplasm)
   Genes: ADH5 or SFA1 or ADH4 or ADH2 or ADH1

310. tetrahydrofolate:L-glutamate gamma-ligase (ADP-forming)
   ATP + L-glutamate + THF <-> 5,6,7,8-tetrahydrofolyl-L-glutamic acid + ADP + H+ + phosphate  (cytoplasm)
   Genes: RMA1 or MET7

311. tyrosine transaminase
   3-(4-hydroxyphenyl)pyruvate + L-glutamate <-> 2-oxoglutarate + L-tyrosine  (cytoplasm)
   Genes: ARO8 or ARO9

312. valine transaminase
   2-oxoglutarate + L-valine <-> 3-methyl-2-oxobutanoate + L-glutamate  (cytoplasm)
   Genes: BAT2

313. 3-methyl-2-oxobutanoate decarboxylase
   3-methyl-2-oxobutanoate + H+ <-> CO2 + isobutyraldehyde  (cytoplasm)
   Genes: PDC6 or PDC1 or PDC5

314. L-tyrosine N-formyltransferase
   10-formyl-THF + L-tyrosine <-> H+ + N-formyl-L-tyrosine + THF  (cytoplasm)
   Genes: DIT1

315. N-formyltyrosine oxidase
   H+ + 2 N-formyl-L-tyrosine + NADPH <-> N,N'-diformyldityrosine + NADP(+)  (cytoplasm)
   Genes: DIT2 and NCP1

316. glutathione oxidoreductase
   glutathione disulfide + H+ + NADPH <-> 2 glutathione + NADP(+)  (cytoplasm)
   Genes: (GRX1 and GLR1) or (GRX3 and GLR1) or (GRX2 and GLR1) or (GRX4 and GLR1)

317. glutathione peridoxase
   2 glutathione + hydrogen peroxide <-> glutathione disulfide + 2 H2O  (cytoplasm)
   Genes: GPX2 or GRX1 or GRX2 or HYR1 or GPX1

318. hydroxyacylglutathione hydrolase
   (R)-S-lactoylglutathione + H2O <-> (R)-lactate + glutathione + H+  (cytoplasm)
   Genes: GLO2

319. lactoylglutathione lyase
   glutathione + methylglyoxal <-> (R)-S-lactoylglutathione  (cytoplasm)
   Genes: GLO1

320. kynurenine 3-monooxygenase
   H+ + L-kynurenine + NADPH + oxygen <-> 3-hydroxy-L-kynurenine + H2O + NADP(+)  (cytoplasm)
   Genes: BNA4

321. L-allo-threonine dehydrogenase
   L-allothreonine + NADP(+) <-> H+ + L-2-amino-3-oxobutanoate + NADPH  (cytoplasm)
   Genes: ORA1

322. glycine C-acetyltransferase
   CoA + L-2-amino-3-oxobutanoate <-> acetyl-CoA + L-glycine  (cytoplasm)
   Evidence: PMID 3086094

323. carnitine O-acetyltransferase
   (R)-carnitine + acetyl-CoA <-> CoA + O-acetylcarnitine  (cytoplasm)
   Genes: YAT1 or YAT2

324. homoserine O-trans-acetylase
   acetyl-CoA + L-homoserine <-> CoA + O-acetyl-L-homoserine  (cytoplasm)
   Genes: MET2

325. NatC acetylation
   acetyl-CoA + protein with N-terminal(Met-Glu) <-> CoA + acetylated protein with terminal(Met-Glu)  (cytoplasm)
   Genes: MAK31 and MAK10 and MAK3

326. NatC acetylation
   acetyl-CoA + protein with N-terminal(Met-Ile) <-> CoA + acetylated protein with terminal(Met-Ile)  (cytoplasm)
   Genes: MAK31 and MAK10 and MAK3

327. NatC acetylation
   acetyl-CoA + protein with N-terminal(Met-Leu) <-> CoA + acetylated protein with terminal(Met-Leu)  (cytoplasm)
   Genes: MAK31 and MAK10 and MAK3

328. NatC acetylation
   acetyl-CoA + protein with N-terminal(Met-Trp) <-> CoA + acetylated protein with terminal(Met-Trp)  (cytoplasm)
   Genes: MAK31 and MAK10 and MAK3

329. NatC acetylation
   acetyl-CoA + protein with N-terminal(Met-Phe) <-> CoA + acetylated protein with terminal(Met-Phe)  (cytoplasm)
   Genes: MAK31 and MAK10 and MAK3

330. serine O-acetyltransferase
   acetyl-CoA + L-serine <-> CoA + O-acetyl-L-serine  (cytoplasm)
   Evidence: PMID 8335636

331. glycine hydroxymethyltransferase
   L-serine + THF <-> 5,10-methylenetetrahydrofolate(2-) + H2O + L-glycine  (cytoplasm)
   Genes: SHM2

332. methylenetetrahydrofolate dehydrogenase (NAD)
   5,10-methylenetetrahydrofolate(2-) + NAD <-> 5,10-methenyl-THF + NADH  (cytoplasm)
   Genes: MTD1

333. 5-formethyltetrahydrofolate cyclo-ligase
   5-formyltetrahydrofolic acid + ATP <-> 5,10-methenyl-THF + ADP + phosphate  (cytoplasm)
   Genes: FAU1

334. methenyltetrahydrofolate cyclohydrolase
   5,10-methenyl-THF + H2O <-> 10-formyl-THF + H+  (cytoplasm)
   Genes: ADE3

335. methylenetetrahydrofolate dehydrogenase (NADP)
   5,10-methylenetetrahydrofolate(2-) + NADP(+) <-> 5,10-methenyl-THF + NADPH  (cytoplasm)
   Genes: ADE3

336. glycyl-tRNA synthetase
   ATP + L-glycine + tRNA(Gly), cytoplasmic <-> AMP + diphosphate + Gly-tRNA(Gly)  (cytoplasm)
   Genes: GRS1 or GRS2

337. L-allo-threonine aldolase
   L-allothreonine <-> acetaldehyde + L-glycine  (cytoplasm)
   Genes: GLY1

338. alcohol dehydrogenase (ethanol)
   ethanol + NAD <-> acetaldehyde + H+ + NADH  (cytoplasm)
   Genes: ADH5 or SFA1 or ADH4 or ADH2 or ADH1

339. pyruvate decarboxylase
   H+ + pyruvate <-> acetaldehyde + CO2  (cytoplasm)
   Genes: PDC6 or PDC1 or PDC5

340. threonine aldolase
   L-threonine <-> acetaldehyde + L-glycine  (cytoplasm)
   Genes: GLY1

341. L-aminoadipate-semialdehyde dehydrogenase (NADPH)
   ATP + H+ + L-2-aminoadipate(2-) + NADPH <-> AMP + diphosphate + L-allysine + NADP(+)  (cytoplasm)
   Genes: LYS2 and LYS5

342. L-aminoadipate-semialdehyde dehydrogenase (NADH)
   ATP + H+ + L-2-aminoadipate(2-) + NADH <-> AMP + diphosphate + L-allysine + NAD  (cytoplasm)
   Genes: LYS2 and LYS5

343. L-hydroxyproline reductase (NADP)
   1-pyrroline-3-hydroxy-5-carboxylic acid + 2 H+ + NADPH <-> NADP(+) + trans-4-hydroxy-L-proline  (cytoplasm)
   Genes: PRO3

344. L-lactaldehyde:NADP+ 1-oxidoreductase
   H+ + methylglyoxal + NADPH <-> (S)-lactaldehyde + NADP(+)  (cytoplasm)
   Genes: GRE3 or GRE2

345. lactaldehyde dehydrogenase
   (S)-lactaldehyde + H2O + NAD <-> (S)-lactate + 2 H+ + NADH  (cytoplasm)
   Evidence: PMID 3908097

346. L-serine dehydrogenase
   L-serine + NADP(+) <-> H+ + L-alpha-formylglycine + NADPH  (cytoplasm)
   Genes: ORA1

347. NAD kinase
   ATP + NAD <-> ADP + H+ + NADP(+)  (cytoplasm)
   Genes: YEF1 or UTR1

348. palmitoyl-CoA desaturase (n-C16:0CoA -> n-C16:1CoA)
   H+ + NADPH + oxygen + palmitoyl-CoA <-> 2 H2O + hexadec-2-enoyl-CoA + NADP(+)  (cytoplasm)
   Genes: OLE1

349. fatty-acid--CoA ligase (hexadecenoate)
   ATP + CoA + palmitoleate <-> AMP + diphosphate + hexadec-2-enoyl-CoA  (cytoplasm)
   Genes: FAA3 or FAA4 or FAA1

350. prephenate dehydrogenase (NADP)
   NADP(+) + prephenate(2-) <-> 3-(4-hydroxyphenyl)pyruvate + CO2 + NADPH  (cytoplasm)
   Genes: TYR1

351. pyrroline-5-carboxylate reductase
   1-pyrroline-5-carboxylate + 2 H+ + NADPH <-> L-proline + NADP(+)  (cytoplasm)
   Genes: PRO3

352. prolyl-tRNA synthetase
   ATP + L-proline + tRNA(Pro), cytoplasmic <-> AMP + diphosphate + H+ + Pro-tRNA(Pro)  (cytoplasm)
   Genes: YHR020W

353. sirohydrochlorin dehydrogenase
   NADP(+) + precorrin-2 <-> H+ + NADPH + sirohydrochlorin  (cytoplasm)
   Genes: MET8

354. sirohydrochlorin ferrochetalase
   iron(2+) + sirohydrochlorin <-> 3 H+ + siroheme  (cytoplasm)
   Genes: MET8

355. stearoyl-CoA desaturase (n-C18:0CoA -> n-C18:1CoA)
   H+ + NADPH + oxygen + stearoyl-CoA <-> 2 H2O + NADP(+) + oleoyl-CoA  (cytoplasm)
   Genes: OLE1

356. xylose reductase
   D-xylose + H+ + NADPH <-> NADP(+) + xylitol  (cytoplasm)
   Genes: GRE3

357. xylitol dehydrogenase (D-xyulose-forming)
   NAD + xylitol <-> D-xylulose + H+ + NADH  (cytoplasm)
   Genes: XYL2

358. xylulokinase
   ATP + D-xylulose <-> ADP + D-xylulose 5-phosphate + H+  (cytoplasm)
   Genes: XKS1

359. ribulose 5-phosphate 3-epimerase
   D-ribulose 5-phosphate <-> D-xylulose 5-phosphate  (cytoplasm)
   Genes: RPE1

360. transketolase 2
   D-erythrose 4-phosphate(2-) + D-xylulose 5-phosphate <-> D-fructose 6-phosphate + glyceraldehyde 3-phosphate  (cytoplasm)
   Genes: TKL2 or TKL1

361. mannose-6-phosphate isomerase
   D-mannose 6-phosphate <-> D-fructose 6-phosphate  (cytoplasm)
   Genes: PMI40

362. phosphofructokinase
   ATP + D-fructose 6-phosphate <-> ADP + D-fructose 1,6-bisphosphate + H+  (cytoplasm)
   Genes: PFK1 and PFK2

363. transaldolase
   glyceraldehyde 3-phosphate + sedoheptulose 7-phosphate <-> D-erythrose 4-phosphate(2-) + D-fructose 6-phosphate  (cytoplasm)
   Genes: TAL1

364. triose-phosphate isomerase
   dihydroxyacetone phosphate <-> glyceraldehyde 3-phosphate  (cytoplasm)
   Genes: TPI1

365. fatty-acid--CoA ligase (octadecenoate)
   ATP + CoA + oleate <-> AMP + diphosphate + oleoyl-CoA  (cytoplasm)
   Genes: FAA3 or FAA4 or FAA1

366. L-hydroxyproline reductase (NAD)
   1-pyrroline-3-hydroxy-5-carboxylic acid + 2 H+ + NADH <-> NAD + trans-4-hydroxy-L-proline  (cytoplasm)
   Genes: PRO3